MNXR135091: [1,4-(N-Acetyl-beta-D-glucosaminyl)]n glycanohydrolase

Reaction: N-acetyl-D-glucosamine (MNXM1105935) = H2O (WATER)
Not balanced or not checked.
Compounds:
- N-acetyl-D-glucosamine (MNXM1105935; chebi:506227), C8H15NO6, charge 0, SMILES CC(=O)N[C@H]1C(O)O[C@H](CO)[C@@H](O)[C@@H]1O
- H2O (WATER; mnx:WATER), H2O, charge 0, SMILES [H]O[H]
EC numbers: 2.7.1.59 (N-acetylglucosamine kinase); 3.2.1.14 (chitinase); 4.1.3.3 (N-acetylneuraminate lyase); 4.2.1.66 (cyanide hydratase); 5.1.3.8 (N-acylglucosamine 2-epimerase)

The same reaction in each source database:
- ModelSEED rxn05941 ([1,4-(N-Acetyl-beta-D-glucosaminyl)]n glycanohydrolase; ATP:N-acetyl-D-glucosamine 6-phosphotransferase; Formamide hydro-lyase; N-Acetylneuraminate lyase; N-Acetylneuraminate pyruvate-lyase; N-Acetylneuraminate pyruvate-lyase (N-acetyl-D-mannosamine-forming); N-acetyl-D-glucosamine 2-epimerase; N-acetylglucosamine kinase; R01206; cyanide hydratase; formamide dehydratase; formamide hydro-lyase; formamide hydro-lyase (cyanide-forming)): H2O = N-Acetyl-D-glucosamine
- ModelSEED rxn42155: H2O = N-acetyl-D-glucosamine
